ZCWPW1: innate immunity interactions
Curated in InnateDB. Organism: Homo sapiens.

ZCWPW1 interacts with EGR1 (physical association; ZCWPW1 dna). chromatin immunoprecipitation assay, prostate cancer cell line, PMID 19032775